Automatic matches of the figure's words to Homo sapiens gene names (unchecked): TCN2, BHMT, MTR, MTRR, PON1, CBS, MTHFR

Caption: Folate and one-carbon metabolic pathway. Enzymes are enclosed in ellipses and substrates are enclosed in boxes. The cell membrane is represented by the dotted ellipse. Enzymatic steps are indicated by solid lines, whereas transport functions are indicated by dashed lines. Biological functions are indicated by dotted lines. Abbreviations: 5-CH3 THF, 5-methyltetrahydrofolate; 5,10-CH = THF, 5,10-methenyltetrahydrofolate; 5,10-CH2-THF, 5,10-methylenetetrahydrofolate; 10f-THF, 10-formyltetrahydrofolate; AdoMet, S-adenosylmethionine; AdoHcy, S-adenosylhomocysteine; Cysta, cystathionine; DHF, dihydrofolate; Hcy, homocysteine; Hcy-tl, homocysteine thiolactone; Met, methionine; THF, tetrahydrofolate.
Paper: Folate and One-Carbon Metabolism Gene Polymorphisms and Their Associations With Oral Facial Clefts. Abee L. Boyles, et al. Am J Med Genet A. ;146(4):440-449. PMC2366099, F1
Pathway figure: Folate and one-carbon metabolic pathway
